ethyl hexadecanoate + H2O = ethanol + hexadecanoate + H(+)
Rhea reaction RHEA:50132

Left side:
- ethyl hexadecanoate: CHEBI:84932; formula C18H36O2, charge 0; SMILES CCCCCCCCCCCCCCCC(=O)OCC
- H2O [water]: CHEBI:15377; formula H2O, charge 0; SMILES O
Right side:
- ethanol: CHEBI:16236; formula C2H6O, charge 0; SMILES CCO
- hexadecanoate: CHEBI:7896; formula C16H31O2, charge -1; SMILES CCCCCCCCCCCCCCCC(=O)[O-]
- H(+) [hydron]: CHEBI:15378; formula H, charge 1; SMILES [H+]
Reaction SMILES (left to right): CCCCCCCCCCCCCCCC(=O)OCC.[H]O[H]>>CCO.CCCCCCCCCCCCCCCC(=O)[O-].[H+]
Status: approved, chemically balanced.
Gene Ontology function: GO:0030339 fatty-acyl-ethyl-ester synthase activity
Specific form of: a long-chain fatty acyl ethyl ester + H2O = a long-chain fatty acid + ethanol + H(+) (RHEA:16641)

Enzymes curated in Swiss-Prot (1 proteins, 1 organisms):
- Saccharomyces cerevisiae (strain ATCC 204508 / S288c) (Baker's yeast): YJU3, Monoglyceride lipase (P28321; physiological direction left-to-right; experimental; PMID:27036938)

Literature: PMID:27036938
